Reaction: 4,6-Dideoxy-4-oxo-dTDP-D-glucose <-> 3,6-Dideoxy-3-oxo-dTDP-D-glucose (SABIO-RK)